pyrimidine nucleobases salvage I

Organism: Arabidopsis thaliana
Source: AraCyc PMN 17

Reaction steps:
1. 5-phospho-α-D-ribose 1-pyrophosphate + uracil => pyrophosphate + UMP (EC 2.4.2.9; URACIL-PRIBOSYLTRANS-RXN)
   enzyme: uracil phosphoribosyltransferase, encoded by AT3G53900; located in plastid; evidence: PMID 19563437. Note: Six homologous genes are predicted to encode proteins with uracil phosphoribosyltransferase (UPRT) domains in Arabidopsis thaliana. Five of the six genes are very similar to each other, and encode dual-domain proteins, with the N-terminal encoding a uridine kinase. These genes were named UKL1 through UKL5 (for UK-like). The 6th gene, UPP, encodes a mono-domain UPRT protein. Assays performed with all six genes and Escherichia coli mutants lacking the genes pyrF (responsible for the last step of the de novo pyrimidine synthesis pathway), udp (uridine phosphorylase) and upp (UPRT) tested which of these genes could enable the mutant to grow with uracil as the sole pyrimidine sourcere. The results showed clearly that only the UPP gene was able to restore such growth [PMID 19563437]. Furthermore, characterization of T-DNA insertion mutants for the UPP, UKL1, UKL2 and UKL3 genes showed that the disruption of the single UPP gene is sufficient to abolish UPRT function in Arabidopsis thaliana [PMID 19563437]. Thus, it is believed that the UPRT domains of the UKL1-UKL5 genes are inactive, and that UPP is the only active UPRT in Arabidopsis thaliana. Using a translational fusion between the first 125 amino acids of the UPP protein and the green fluorescent protein it was shown that the protein is targeted to plastids [PMID 19563437].
   enzyme: uracil phosphoribosyltransferase, encoded by AT4G26510, AT3G27440
   enzyme: uridine kinase/uracil phosphoribosyltransferase, encoded by AT5G40870; evidence: PMID 17143579. Note: The cDNA encoding a bifunctional enzyme expressing both uridine activity (UK) and uracil phosphoribosyltransferase activity (UPRT) has been identified in Arabidopsis thaliana. The uridine kinase activity was found in the N-terminal region whereas the uracil phosphoribosyltransferase activity was located in the C-terminal region. The molecular function of UK, i.e. catalyzing the formation of uridine 5'-monophosphate (UMP) from uridine and adenine 5'-triphosphate (ATP) and UPRT, i.e. catalyzing the formation of UMP from uracil and phosphoribosyl-alpha-1-pyrophosphate (PRPP), respectively was confirmed in mutants and double mutants of E. coli. These mutants were unable to express UK and/or UPRT activities and therefore unable to use either the uracil compound equivalent 5-fluorouracil (5-FU) or the uridine compound equivalent 5-fluorouridine (5-FD). Wildtype bacteria treated with this compounds show severely retarded growth and this phentotype could be rescued from the unimpaired mutants by transgenic expressing the corresponding AtUT/UPRT1 gene from Arabidopsis thalaiana. The same results were obtained by expression of the single UT or UPRT domains from AtUT/UPTR1 in those mutants. In addition, Arabidopsis wildtype plants also show a retardation growth phenotype and a severe loss of chlorophyll after treatment with 5-FU and 5-FD whereas an Arabidopsis T-DNA insertion mutant defective in the corresponding gene (At5g40870, AtUT/UPRT1) was not impaired at all [PMID 17143579].

Genes (6): UPP, UKL4, UKL5, UK/UPRT1, UKL2, UKL3

Identifier: PWY-7183
Pathway class: Pyrimidine Nucleotide Salvage
Part of: superpathway of pyrimidine ribonucleosides salvage; superpathway of pyrimidine nucleobases salvage
Linked pathways: uracil -> transport; UMP -> UTP and CTP de novo biosynthesis
References: PMID 14658380, 19563437, 21828290, 12244448, 15685165

Summary:
Supporting evidence for this pathway in Arabidopsis thaliana col: This pathway is on the list of Accept-If-Predicted Pathways (AIPP) generated for the COMET project, which includes pathways that are present widely throughout the plant kingdom. The AIPP list contains pathways that are automatically accepted if they are predicted for any plant species database. However, AIPP pathways are not automatically imported into databases if they are not predicted by the Pathologic program. Summary from MetaCyc: General Background The essential ribonucleoside triphosphates (UTP and CTP) can be synthesized either de novo (see superpathway of pyrimidine ribonucleotides de novo biosynthesis) or by utilizing free pyrimidine bases (uracil and cytosine) or their nucleosides (uridine and cytidine) by importing them from the environment. Both free bases and nucleosides can be imported into the cell by specialized transporters [PMID 8982282, 22616996, 22857534]. On the other hand, nucleotides (which are phosphorylated) can not be imported due to their negative charge, and thus can not be salvaged from the environment. Salvage is very important for many types of organisms and cells. Studies with the plant Arabidopsis thaliana showed that uracil salvage is necessary for early development [PMID 19563437] and that uridine salvage plays a crucial role in photoassimilate allocation and partioning [PMID 21828290]. The inability to salvage uracil caused a light-dependent dramatic pale-green to albino phenotype, dwarfism and the inability to produce viable progeny in loss-of-function mutants [PMID 19563437]. In mammals it is generally accepted that only the liver and kidney maintain de novo pyrimidine and purine synthesis, and supply other tissues and organs, including the brain, with pyrimidine nucleosides (mainly uridine) and purine nucleosides and bases for nucleotide synthesis [PMID 11782482, 15772079, 16769123]. Any of the pyrimidine bases and pyrimidine nucleosides can in theory serve as a total source of pyrimidine for ribonucleoside triphosphates biosynthesis (and subsequently for deoxyribonucleoside triphosphates synthesis). It is well documented that yeast prefer to salvage nucleobases, while animals prefer the salvage of nucleosides. About This Pathway The key enzyme in the salvage of the pyrimidine nucleobase uracil is uracil phosphoribosyltransferase (UPRT) (EC 2.4.2.9), which transfers a phosphoribosyl group from 5-phospho-α-D-ribose 1-pyrophosphate (PRPP) to uracil, generating UMP in a single step. The enzyme is found in archaea, bacteria, lower eukaryotes and plants [PMID 16660311, 216696, 2189783, 8856065, 11773618, 14658380]. This pathway was shown to be the major route for uracil salvage in potato tubers [PMID 12244448]. Mammals lack the enzyme, and thereby are unable to perform the one-step salvage of uracil [PMID 15685165] and are limited to recycling pyrimidine nucleosides via uridine kinases (see pyrimidine ribonucleosides salvage I). Some archaea, bacteria and lower eukaryotes that possess the enzyme cytosine/isoguanine deaminase (EC 3.5.4.1) are also able to salvage exogenously supplied cytosine by converting it to uracil (see pyrimidine nucleobases salvage II).
